Relations of Homo sapiens ENKUR in Comparative Toxicogenomics Database, through Pathway Commons
This database curates links between chemicals and genes. Its gene-to-gene pairs are inferred by rule, often only because both genes are linked to the same chemical, so the cited papers may not show a direct effect.

ENKUR has its expression controlled by TGFB1 [PMID 30165855].
ENKUR is affected by 17beta-estradiol [PMID 30165855]; arsenite(3-) [PMID 23974009]; benzo[a]pyrene [PMID 32234424]; dioxygen [PMID 26516004]; malathion [PMID 37047231]; methotrexate [PMID 24657277]; nickel atom [PMID 23195993]; paracetamol [PMID 29067470]; perfluorooctane-1-sulfonic acid [PMID 27153767].